# Transcriptional regulatory protein DcuR (dcuR, b4124, UniProt P0AD01)

Organism: Escherichia coli K-12 MG1655
General function: transcription, DNA-templated
Specific function: Member of the two-component regulatory system DcuR/DcuS. Involved in the C4-dicarboxylate-stimulated regulation of the genes encoding the anaerobic fumarate respiratory system (frdABCD; nuoAN; dcuB; dcuC; sdhCDAB; etc.). Weakly regulates the aerobic C4-dicarboxylate transporter dctA.

## Gene Ontology
Function: cytoplasm; DNA binding; nucleic acid binding transcription factor activity; phosphorelay signal transduction system; regulation of transcription, DNA-templated; response to external stimulus; transcription, DNA-templated